A biochemical reaction

## Equation
2-Aryl-2-methylmalonate <=> 2-Arylpropionate + CO2

## Compounds
  CO2 (C00011, CO2)
  2-Aryl-2-methylmalonate (C06388)
  2-Arylpropionate (C06389, C3H5O2R)

## Substrate-product pairs
  2-Aryl-2-methylmalonate / 2-Arylpropionate (RC01290)

This reaction is 2-Aryl-2-methylmalonate carboxy-lyase.
KEGG reaction R05173

## Enzymes
  arylmalonate decarboxylase (EC 4.1.1.76)

## Cross-references
  RHEA: 20516
